One subsystem of iECBD_1354, a genome-scale metabolic model of Escherichia coli 'BL21-Gold(DE3)pLysS AG': 10 reactions and 13 genes.

1. Alanine racemase, EC 5.1.1.1
   L-Alanine ⇌ D-Alanine  (cytosol)
   Genes: ECBD_2432 or ECBD_3980
   Rhea 20252, 20251; KEGG R00401; MetaNetX MNXR95693

2. D-Amino acid dehydrogenase, EC 1.4.99.1
   D-Alanine + Flavin adenine dinucleotide oxidized + H2O → Flavin adenine dinucleotide reduced + Ammonium + Pyruvate  (cytosol)
   Genes: ECBD_2433
   MetaNetX MNXR97073

3. L-alanine transaminase, EC 2.6.1.2
   2-Oxoglutarate + L-Alanine ⇌ L-Glutamate + Pyruvate  (cytosol)
   Genes: ECBD_1369 or ECBD_1293
   Rhea 19453, 19455; KEGG R00258; MetaNetX MNXR95698

4. Aspartate transaminase, EC 2.6.1.1
   2-Oxoglutarate + L-Aspartate ⇌ L-Glutamate + Oxaloacetate  (cytosol)
   Genes: ECBD_2667
   Rhea 21824, 21827; KEGG R00355; MetaNetX MNXR96079

5. L-asparaginase, EC 3.5.1.38, 3.5.5.4, 3.5.1.1
   L-Asparagine + H2O → L-Aspartate + Ammonium  (periplasm)
   Genes: ECBD_0783
   Rhea 21017, 21019; KEGG R00485; MetaNetX MNXR96056

6. Valine-pyruvate aminotransferase, EC 2.6.1.66
   3-Methyl-2-oxobutanoate + L-Alanine → Pyruvate + L-Valine  (cytosol)
   Genes: ECBD_0162
   Rhea 22915, 22914; KEGG R01215; MetaNetX MNXR105217

7. L-asparaginase, EC 3.5.1.38, 3.5.5.4, 3.5.1.1
   L-Asparagine + H2O → L-Aspartate + Ammonium  (cytosol)
   Genes: ECBD_1877 or ECBD_2795
   Rhea 21017, 21019; KEGG R00485; MetaNetX MNXR96056

8. Asparagine synthase (glutamine-hydrolysing), EC 6.3.5.4
   L-Aspartate + ATP + L-Glutamine + H2O → AMP + L-Asparagine + L-Glutamate + H+ + Diphosphate  (cytosol)
   Genes: ECBD_2988
   Rhea 12231, 12229; KEGG R00578; MetaNetX MNXR96059

9. Asparagine synthetase, EC 6.3.1.1, 6.3.5.4
   L-Aspartate + ATP + Ammonium → AMP + L-Asparagine + H+ + Diphosphate  (cytosol)
   Genes: ECBD_4288
   Rhea 11372, 11375; KEGG R00483; MetaNetX MNXR96060

10. L-aspartase, EC 4.3.1.1
   L-Aspartate → Fumarate + Ammonium  (cytosol)
   Genes: ECBD_3892
   Rhea 16603, 16604; KEGG R00490; MetaNetX MNXR96099

Genes: ECBD_2432, ECBD_3980, ECBD_1369, ECBD_1293, ECBD_1877, ECBD_2795, ECBD_0783, ECBD_2988, ECBD_4288, ECBD_3892, ECBD_2667, ECBD_2433, ECBD_0162

Subsystem: Alanine and Aspartate Metabolism